# RPL23
Organism: Homo sapiens

Complexes listed under this subunit:
HT_SC_Cluster131: RPL23, SETD3, BCCIP [Compleat]